# The Endomembrane Fusion/Trafficking (EMFST) Family (TC 1.N.7)

Transporter Classification Database family. Class 1: Channels/Pores; subclass 1.N: .

The Endomembrane Fusion/Scission/Trafficking (EMFST) Family

Endomembrane trafficking, which allows proteins and lipids to flow between the different endomembrane compartments, largely occurs by vesicle-mediated transport. Transmembrane proteins intended for transport are concentrated into a vesicle or carrier by undulation of a donor membrane. This is followed by vesicle scission, uncoating and, finally, fusion at the target membrane. Three major trafficking pathways operate inside eukaryotic cells: anterograde, retrograde and endocytic (Arora and Van Damme 2021). Each pathway involves a unique set of machinery and coat proteins that pack the transmembrane proteins, along with their associated lipids, into specific carriers. Adaptor and coatomer complexes are major facilitators that function in anterograde transport and in endocytosis. These complexes recognize the transmembrane cargoes destined for transport and recruit the coat proteins that help form the carriers. These complexes use either linear motifs or posttranslational modifications to recognize the cargoes, which are then packaged and delivered along the trafficking pathways. Arora and Van Damme 2021 focus on the different trafficking complexes that share a common evolutionary branch in Arabidopsis thaliana, and they discuss knowledge about the cargo recognition motifs they use. The mechanisms of protein translocation and transmembrane domain insertion into the ER have been summarized, revealing aspects of selective cargo packaging (Sun et al. 2021).

Cells in multicellular organisms are often asymmetric and polarized, maintaining separate membrane domains. Typical examples are the epithelial cells (apical-basal polarization), neurons (dendritic-axonal domains), and migratory cells (with a leading and a trailing edge). Zeke et al. 2021 designed a comprehensive database containing experimentally verified mammalian proteins that display polarized sorting or secretion, focusing on epithelial polarity. Homology-based inferences and transmembrane topology (if applicable) are all provided. The database, PolarProtDb (http://polarprotdb.enzim.hu) offers a detailed interface displaying all information that may be relevant to trafficking, including post-translational modifications (glycosylations and phosphorylations), known or predicted short linear motifs conserved across orthologs, and potential interaction partners (Zeke et al. 2021).